One subsystem of iB21_1397, a genome-scale metabolic model of Escherichia coli BL21(DE3): 5 reactions and 5 genes.

reaction | equation | compartment | EC | gene rule | PMID
O-acetyl-L-serine sulfhydrylase | O-Acetyl-L-serine + Thiosulfate -> Acetate + S-Sulfo-L-cysteine | cytosol | 2.5.1.47 | cysM [B21_02282] | -
Glutathione peridoxase | 2 Reduced glutathione + Hydrogen peroxide -> Oxidized glutathione + 2 H2O | cytosol | 1.11.1.9 | btuE [B21_01668] | -
2-hydroxyhepta-2,4-diene-1,7-dioate isomerase | 2-Hydroxyhepta-2-4-dienedioate <-> 2-Oxohept-3-ene-1,7-dioate | cytosol | - | ybl228 [B21_04196] | -
Agmatine/putrescine antiporter (periplasm) | Agmatine [periplasm] + Putrescine [cytosol] <-> Agmatine [cytosol] + Putrescine [periplasm] | several | - | pheP [B21_00526] | -
Diguanylate cyclase | 2 GTP -> Cyclic diguanosine monophosphate + 2 Diphosphate | cytosol | - | lsrD | -

Genes: cysM, btuE, ybl228, pheP, lsrD

Subsystem: Exchange